MetaCyc pathway: ketogluconate metabolism

13 reactions in ModelSEED biochemistry, ordered through shared intermediates.

1. rxn01275 | ATP:D-Gluconate 6-phosphotransferase | ATP + GLCN <=> ADP + H+ + 6-Phospho-D-gluconate | EC 2.7.1.12; dG'0 -3.6 +/- 1.5 kcal/mol (dGPredictor)
2. rxn01276 | D-Gluconate:NAD+ 5-oxidoreductase | NAD + GLCN <=> NADH + H+ + 5-Dehydrogluconate | EC 1.1.1.69; dG'0 1.7 +/- 1.9 kcal/mol (dGPredictor)
3. rxn01278 | D-Gluconate:NADP+ 5-oxidoreductase | NADP + GLCN <=> NADPH + H+ + 5-Dehydrogluconate | EC 1.1.1.69; dG'0 1.7 +/- 1.9 kcal/mol (dGPredictor)
4. rxn03953 | L-Idonate:NAD oxidoreductase | NAD + L-Idonate <=> NADH + H+ + 5-Dehydrogluconate | EC 1.1.1.264, 1.1.1.366; dG'0 6.4 +/- 0.3 kcal/mol (eQuilibrator)
5. rxn03954 | L-idonate:NADP oxidoreductase | NADP + L-Idonate <=> NADPH + H+ + 5-Dehydrogluconate | EC 1.1.1.128, 1.1.1.264; dG'0 6.4 +/- 0.3 kcal/mol (eQuilibrator)
6. rxn08347 | 5-dehydro-D-gluconate:NADP+ 2-oxidoreductase | NADPH + H+ + 2,5-diketo-D-gluconate <=> NADP + 5-Dehydrogluconate | EC 1.1.1.-, 1.1.1.215; dG'0 -7.4 +/- 0.3 kcal/mol (eQuilibrator)
7. rxn01277 | D-gluconate:NADP+ 2-oxidoreductase | NADP + GLCN <=> NADPH + H+ + 2-Dehydro-D-gluconate | EC 1.1.1.215; dG'0 3.4 +/- 0.7 kcal/mol (openTECR)
8. rxn04056 | 2-dehydro-D-gluconate:NADP+ 2-oxidoreductase | NADP + 2-Dehydro-D-gluconate <=> NADPH + H+ + 2,5-diketo-D-gluconate | EC 1.1.1.274; dG'0 3.9 +/- 0.4 kcal/mol (openTECR)
9. rxn14063 | 2-dehydro-L-idonate:NADP+ 5-oxidoreductase | NADP + L-Sorbosonate <=> NADPH + H+ + 2,5-diketo-D-gluconate | EC 1.1.1.346; dG'0 3.9 +/- 0.4 kcal/mol (openTECR)
10. rxn14148 | L-idonate:NADP+ 2-oxidoreductase | NADP + L-Idonate <=> NADPH + H+ + L-Sorbosonate | dG'0 3.4 +/- 0.7 kcal/mol (openTECR)
11. rxn16877 | L-idonate 5-dehydrogenase | L-Idonate + NAD-P-OR-NOP <=> H+ + 5-Dehydrogluconate + NADH-P-OR-NOP | EC 1.1.1.264
12. rxn19797 | 5-keto-D-gluconate 5-reductase | GLCN + NAD-P-OR-NOP <=> H+ + 5-Dehydrogluconate + NADH-P-OR-NOP | EC 1.1.1.69
13. rxn44679 | unnamed reaction | GLCN + NAD-P-OR-NOP <=> H+ + NADH-P-OR-NOP | EC 1.1.1.69

Classes: Sugar Acid Degradation; Sugar Derivative Degradation; Carboxylate Degradation; Secondary Metabolite Degradation; Degradation/Utilization/Assimilation

Contains: D-gluconate degradation; L-idonate degradation